Hh pathway in stem cell-like side population (SP) cells
The Role of Hedgehog Signaling in Non-small Cell Lung Cancer: Targeting Tumor Invasion, Therapy Resistance and Novel Therapeutic Strategies. Yu Kang, et al. Int J Biol Sci. 2026;22(2). PMC12781077, F3

The Hh pathway in stem cell-like side population (SP) cells. In SP cells, the EGFR-Src-Akt pathway and the Hh pathway cooperatively regulate stemness by inducing SOX2 expression. Furthermore, activation of the Hh pathway promotes expression of the long non-coding RNA SOX2OT. SOX2OT facilitates m6A methylation of Gli transcription factors via the METTL3/14-IGF2BP2 complex, establishing a positive feedback loop that amplifies Hh signaling

Text mining of the figure suggests these Homo sapiens genes: SHH, EGFR, PTCH1, SRC, SMO, SOX2, IGF2BP2, METTL14, METTL3
